# Cell adhesion by Phospholipase
Organism: Homo sapiens
Source: CellPhoneDB v5

Ligand -> receptor pairs (+ joins subunits):
1. PLA2G2A -> ITGB1+ITGA4 (ligand-receptor)
2. PLA2G2A -> ITGB1+ITGA5 (ligand-receptor)

Ligand-side genes: PLA2G2A (Phospholipase A2, membrane associated)
Receptor genes: ITGA4 (Integrin alpha-4); ITGA5 (Integrin alpha-5); ITGB1 (Integrin beta-1)